BLM (BLM RecQ like helicase)
Homo sapiens, PhosphoSitePlus regulatory sites

Protein type: DNA repair, damage; DNA replication; EC 3.6.4.12; Helicase
UniProt: P54132

Modified sites with a known effect (16):
- T99 phosphorylation: NAPAGQEtQRGGSKS | domain BLM_N | function: molecular association, regulation | process: cell cycle regulation; apoptosis, inhibited | protein binding: H2AX (induced); PML (disrupted); TOP3A (disrupted) | note: In cells expressing BLM T99A/T122A after HU release, entrance into G1 phase was delayed, with p-Chk-1 levels remaining  elevated. ; radiosensitivity | PMID 12034743; 14729972; 16199871
- K105 ubiquitylation: ETQRGGSkSLLPDFL | domain BLM_N | function: molecular association, regulation; intracellular localization | process: DNA repair, inhibited | protein binding: RAP80 (induced) | PMID 23708797
- T122 phosphorylation: PKEVVCTtQNTPTVK | domain BLM_N | function: protein conformation | process: cell cycle regulation; apoptosis, inhibited | note: In cells expressing BLM T99A/T122A after HU release, entrance into G1 phase was delayed, with p-Chk-1 levels remaining  elevated. ; radiosensitivity | PMID 12034743; 14729972; 16880735
- S144 phosphorylation: KKLEFSSsPDSLSTI | domain BLM_N | process: cell cycle regulation | note: prevents early mitotic exit, necessary for mitotic arrest | PMID 16864798
- T171 phosphorylation: ETSKSFVtPPQSHFV | domain BLM_N | function: protein degradation; molecular association, regulation; ubiquitination | protein binding: FBXW7 (induced) | PMID 26028025
- S175 phosphorylation: SFVTPPQsHFVRVST | domain BLM_N | function: protein degradation; molecular association, regulation; ubiquitination | protein binding: FBXW7 (induced) | PMID 26028025
- T182 phosphorylation: SHFVRVStAQKSKKG | domain BLM_N | function: protein degradation; ubiquitination | note: during mitosis | PMID 26028025
- K225 ubiquitylation: IDLTEEQkDDSEWLS | domain BLM_N | function: molecular association, regulation; intracellular localization | process: DNA repair, inhibited | protein binding: RAP80 (induced) | PMID 23708797
- K259 ubiquitylation: AQESDSLkTHLEDER | domain BLM_N | function: molecular association, regulation; intracellular localization | process: DNA repair, inhibited | protein binding: RAP80 (induced) | PMID 23708797
- S304 phosphorylation: DTDFVPPsPEEIISA | domain BLM_N | function: molecular association, regulation | protein binding: TOPBP1 (induced) | note: genome stability- suppression of sister chromatid exchanges | PMID 25794620
- K317 sumoylation: SASSSSSkCLSTLKD | domain BLM_N | function: intracellular localization; phosphorylation | process: chromatin organization, altered | note: localization to PML bodies determined by the ratio of SUMO and SIM in telomere clustering scaffolds; inhibits phosphorylation of H2AX | PMID 15829507; 31171703
- K331 sumoylation: DLDTSDRkEDVLSTS | domain BLM_N | function: intracellular localization; phosphorylation | process: chromatin organization, altered | note: localization to PML bodies determined by the ratio of SUMO and SIM in telomere clustering scaffolds; inhibits phosphorylation of H2AX | PMID 15829507; 31171703
- S338 phosphorylation: KEDVLSTsKDLLSKP | domain BLM_N | function: protein stabilization; molecular association, regulation | process: cell cycle regulation; DNA repair, altered | protein binding: TOPBP1 (disrupted) | PMID 24239288
- K344 sumoylation: TSKDLLSkPEKMSMQ | domain BLM_N | function: intracellular localization | note: localization to PML bodies determined by the ratio of SUMO and SIM in telomere clustering scaffolds | PMID 31171703
- S502 phosphorylation: HLQKSFVsSNWAETP | domain BDHCT_assoc | function: protein stabilization; molecular association, regulation; intracellular localization | protein binding: CUL3 (disrupted) | note: Chk1 prevents chromatin bridges and is required for BLM localization to anaphase bridges. | PMID 25015292
- S646 phosphorylation: LKHERFQsLSFPHTK | domain BDHCT_assoc | function: molecular association, regulation; intracellular localization | protein binding: PML (induced); NCL (induced) | PMID 20719863
